ZC4H2: pathway-derived functional interactions
Reactome functional interaction network. Organism: Homo sapiens.

- ZC4H2 is acted on by [expression control] SMARCC1, STAT3, TFAP2A.